# Poly-beta-hydroxybutyrate + H2O <=> Poly[(R)-3-hydroxybutanoate]x + (R)-3-((R)-3-Hydroxybutanoyloxy)butanoate
KEGG reaction R05118

Equation
Poly-beta-hydroxybutyrate + H2O <=> Poly[(R)-3-hydroxybutanoate]x + (R)-3-((R)-3-Hydroxybutanoyloxy)butanoate

Compounds
  H2O (C00001, H2O)
  (R)-3-((R)-3-Hydroxybutanoyloxy)butanoate (C04546, C8H14O5)
  Poly-beta-hydroxybutyrate (C06143, (C4H6O2)n)
  Poly[(R)-3-hydroxybutanoate]x (C11552, (C4H6O2)x)

Pathways
  Butanoate metabolism (map00650)
  Metabolic pathways (map01100)

Enzymes
  poly(3-hydroxybutyrate) depolymerase (EC 3.1.1.75)

Orthologs
  poly(3-hydroxybutyrate) depolymerase (phaZ, K05973)

Cross-references
  RHEA: 56395
